Curated chemical-gene interactions, Comparative Toxicogenomics Database
Organism: Cherax destructor

Effects on cell and tissue processes:
- [the compound results in increased negative regulation of hydrolase activity] which results in decreased cholinesterase activity, in Nervous System (PMID 28554137)
- [[the compound results in increased negative regulation of hydrolase activity] which results in decreased cholinesterase activity] which results in decreased hydrolysis of Acetylthiocholine, in Nervous System (PMID 28554137)
- [[the compound results in increased negative regulation of hydrolase activity] which results in decreased cholinesterase activity] which results in decreased hydrolysis of Butyrylthiocholine, in Nervous System (PMID 28554137)
- [the compound results in increased negative regulation of transferase activity] which results in decreased glutathione transferase activity, in Hepatopancreas (PMID 28554137)
- the compound results in increased negative regulation of hydrolase activity, in Nervous System (PMID 28554137)
- the compound results in increased negative regulation of P-type sodium:potassium-exchanging transporter activity, in Gills (PMID 28554137)
- the compound results in increased negative regulation of transferase activity, in Hepatopancreas (PMID 28554137)

Compound: Chlorpyrifos (MeSH D004390)
